Traf4 (TNF receptor associated factor 4)
Mus musculus, PhosphoSitePlus regulatory sites

Protein type: Adaptor/scaffold; DNA-binding; UBIQUITIN LIGASE; Ubiquitin conjugating system; Ubiquitin ligase
UniProt: Q61382

Modified sites with a known effect (1):
- K190 ubiquitylation: HATSECPkRTQPCAY | function: intracellular localization; enzymatic activity, induced | process: carcinogenesis, induced; cell motility, induced | PMID 23760265
